Type: chemical
Organism: Homo sapiens

Targets:
1. [this chemical] down-regulates SRC by chemical inhibition. Other

Regulator: KX2-391
Identifier: CID:23635314